carmn PMID:26423156
Organism: Mus musculus, Homo sapiens
Type: Gene Ontology causal activity model

Activities:
1. protein binding, enabled by Carmn [PMID 26423156]
   input: Ezh2 [PMID 26423156]; Suz12 [PMID 26423156]
2. activity of Carmn [PMID 26423156]
   part of: regulation of gene expression (input Mesp1; input Gata4; input Isl1; input Myl2; input Myh6; input Eomes; input Nanog; input Pou5f1) [PMID 26423156]
3. activity of URS000075B0FB_9606 [PMID 26423156]
   is causally upstream of or within cardiac muscle cell differentiation [PMID 26423156]
4. RNA binding, enabled by Ezh2 [PMID 26423156]
   input: Carmn [PMID 26423156]
5. RNA binding, enabled by Suz12 [PMID 26423156]
   input: Carmn [PMID 26423156]

Gene products: Carmn, Eomes, Ezh2, Gata4, Isl1, Mesp1, Myh6, Myl2, Nanog, Pou5f1, Suz12, URS000075B0FB_9606